MNXR181088: alcohol dehydrogenase [NAD(P)+]

Reaction: H(+) + NADPH + Phellandral = (1S,2S,4S)-dihydrocarveol + NADP(+)
Mass and charge balanced.
Compounds:
- H(+) (MNXM1; mnx:PROTON), H, charge 1, SMILES [H+]
- NADPH (MNXM738702; chebi:57783), C21H26N7O17P3, charge -4, SMILES NC(=O)C1=CN([C@@H]2O[C@H](COP(=O)([O-])OP(=O)([O-])OC[C@H]3O[C@@H](N4C=NC5=C4N=CN=C5N)[C@H](OP(=O)([O-])[O-])[C@@H]3O)[C@@H](O)[C@H]2O)C=CC1
- Phellandral (MNXM74856; chebi:167401), C10H16O, charge 0, SMILES CC(C)C1CC=C(C=O)CC1
- (1S,2S,4S)-dihydrocarveol (MNXM4908; chebi:50235), C10H18O, charge 0, SMILES C=C(C)[C@H]1CC[C@H](C)[C@@H](O)C1
- NADP(+) (MNXM5; chebi:58349), C21H25N7O17P3, charge -3, SMILES NC(=O)C1=CC=C[N+]([C@@H]2O[C@H](COP(=O)([O-])OP(=O)([O-])OC[C@H]3O[C@@H](N4C=NC5=C4N=CN=C5N)[C@H](OP(=O)([O-])[O-])[C@@H]3O)[C@@H](O)[C@H]2O)=C1
EC numbers: 1.1.1.71 (alcohol dehydrogenase [NAD(P)(+)])

The same reaction in each source database:
- ModelSEED rxn35752 (alcohol dehydrogenase [NAD(P)+]; ALCOHOL-DEHYDROGENASE-NADP+-RXN.c.metaexp.CPD-10026_CPD-12467_NADP_NADPH; alcohol dehydrogenase [NAD(P)]; alcohol:NAD(P)+ oxidoreductase; aldehyde reductase (NADPH/NADH); retinal reductase): NADP + (1S,2S,4S)-Dihydrocarveol = NADPH + H+ + 4-isopropylcyclohexenecarbaldehyde
